Pathway figure: Ubiquitin-proteasomal degradation pathway
Paper: E3 Ubiquitin Ligases: Key Regulators of TGFβ Signaling in Cancer Progression. Abhishek Sinha, et al. Int J Mol Sci. 2021 Jan;22(2):476. PMC7825147, Figure 3
Possible Homo sapiens genes, matched automatically to the figure's text: NFKB1, NFKB2, REL, RELA, RELB

Caption: Schematic representation of the ubiquitin-proteasomal degradation pathway. (A) Sequential action of E1 (ubiquitin activating enzyme), E2 (ubiquitin conjugating enzyme), and E3 (ubiquitin ligase) enzymes in substrate ubiquitination. Ubiquitin is denoted as Ub. After multiple ubiquitin molecules are attached to the substrate forming lysine (K)-48, it can get degraded by the 26S proteasome. (B) Different kinds of polyubiquitin chains formed inside the cell and their cellular functions. Seven different ubiquitin lysine residues can be used for sequential chain formation and, based on the position of chain formation, functions vary.
